UDP-4-deoxy-4-formamido-beta-L-arabinose biosynthesis in Aeromonas salmonicida (strain A449)

Class: Nucleotide-sugar biosynthesis

Sub-pathway: UDP-4-deoxy-4-formamido-beta-L-arabinose from UDP-alpha-D-glucuronate
Step 1 of 3: Bifunctional polymyxin resistance protein ArnA, gene arnA (ASA_3309), UniProt A4SQW9, EC 2.1.2.13, 1.1.1.305
  UDP-alpha-D-glucuronate + NAD(+) = UDP-beta-L-threo-pentopyranos-4-ulose + CO2 + NADH [RHEA:24702]
  UDP-4-amino-4-deoxy-beta-L-arabinose + (6R)-10-formyltetrahydrofolate = UDP-4-deoxy-4-formamido-beta-L-arabinose + (6S)-5,6,7,8-tetrahydrofolate + H(+) [RHEA:24706]
  Evidence for the pathway: by sequence model
Step 2 of 3: UDP-4-amino-4-deoxy-L-arabinose--oxoglutarate aminotransferase, gene arnB (ASA_3307), UniProt A4SQW7, EC 2.6.1.87
  UDP-4-amino-4-deoxy-beta-L-arabinose + 2-oxoglutarate = UDP-beta-L-threo-pentopyranos-4-ulose + L-glutamate [RHEA:24710]
  Cofactors: pyridoxal 5'-phosphate
  Function: Catalyzes the conversion of UDP-4-keto-arabinose (UDP-Ara4O) to UDP-4-amino-4-deoxy-L-arabinose (UDP-L-Ara4N). The modified arabinose is attached to lipid A and is required for resistance to polymyxin and cationic antimicrobial peptides.
  Evidence for the pathway: by sequence model
Step 3 of 3: Bifunctional polymyxin resistance protein ArnA, gene arnA (ASA_3309), UniProt A4SQW9, EC 2.1.2.13, 1.1.1.305
  UDP-alpha-D-glucuronate + NAD(+) = UDP-beta-L-threo-pentopyranos-4-ulose + CO2 + NADH [RHEA:24702]
  UDP-4-amino-4-deoxy-beta-L-arabinose + (6R)-10-formyltetrahydrofolate = UDP-4-deoxy-4-formamido-beta-L-arabinose + (6S)-5,6,7,8-tetrahydrofolate + H(+) [RHEA:24706]
  Evidence for the pathway: by sequence model
